MNXR150269: R08439

Reaction: Crinine = 4'-O-methylnorbelladine
Not balanced or not checked.
Compounds:
- Crinine (MNXM11202; chebi:31437), C16H17NO3, charge 0, SMILES O[C@H]1C=C[C@@]23CCN(CC4=CC5=C(C=C42)OCO5)[C@@H]3C1
- 4'-O-methylnorbelladine (MNXM4996; chebi:133993), C16H20NO3, charge 1, SMILES COC1=C(O)C=C(C[NH2+]CCC2=CC=C(O)C=C2)C=C1

The same reaction in each source database:
- ModelSEED rxn12085 (R08439): 4'-O-Methylnorbelladine = 2 H+ + Crinine
